S-adenosyl-L-methionine biosynthesis in Leptospira borgpetersenii serovar Hardjo-bovis (strain JB197)

Class: Amino-acid biosynthesis

Sub-pathway: S-adenosyl-L-methionine from L-methionine
Step 1 of 1: S-adenosylmethionine synthase, gene metK (LBJ_1645), UniProt Q04SB8, EC 2.5.1.6
  L-methionine + ATP + H2O = S-adenosyl-L-methionine + phosphate + diphosphate [RHEA:21080]
  Cofactors: Mg(2+), K(+)
  Location: Cytoplasm
  Evidence for the pathway: by sequence model
